Kinase: PAK3 (p21 (RAC1) activated kinase 3)
Species: Homo sapiens
Database: PhosphoSitePlus kinase-substrate dataset
Notation: residue and position, then seven residues on each side, with modifiable residues in lower case

Substrates (1):
- RAF1 (Raf-1 proto-oncogene, serine/threonine kinase): S338 RPRGQRDssyyWEIE (in vivo and in vitro, rat kinase)
